Organism: Homo sapiens
Category: Drug Action

Compounds and other labels in the diagram
Quazepam

Pathway: Quazepam Drug Metabolism Action Pathway (PW145458)